Drug: Irbesartan and amlodipine besilate (JP18)
KEGG drug D10243
Also called: Aimix (TN)

[Properties]
- Component: Irbesartan, Amlodipine besilate

[Efficacy]
- Antihypertensive

[Metabolism]
- Enzyme: CYP3A4

[Class]
- Cardiovascular agent
- DG01925  Renin-angiotensin system inhibitor
- DG03231  Antihypertensive
- Metabolizing enzyme substrate
- DG01633  CYP3A/CYP3A4 substrate
- DG02913  CYP3A4 substrate

[Classification]
- Anatomical Therapeutic Chemical (ATC) classification > C CARDIOVASCULAR SYSTEM > C09 AGENTS ACTING ON THE RENIN-ANGIOTENSIN SYSTEM > C09D ANGIOTENSIN II RECEPTOR BLOCKERS (ARBs), COMBINATIONS > C09DB Angiotensin II receptor blockers (ARBs) and calcium channel blockers > C09DB05 Irbesartan and amlodipine
- Therapeutic category of drugs in Japan > 2  Agents affecting individual organs > 21  Cardiovascular agents > 214  Antihypertensives > 2149  Others
- Drug groups > Cardiovascular agent > DG01925  Renin-angiotensin system inhibitor
- Drug groups > Cardiovascular agent > DG03231  Antihypertensive
- Drug groups > Metabolizing enzyme substrate > DG01633  CYP3A/CYP3A4 substrate > DG02913  CYP3A4 substrate
- Drug classes > Cardiovascular agent > DG03231  Antihypertensive
- Drugs listed in the Japanese Pharmacopoeia > Chemicals
- Drug metabolizing enzymes and transporters [br08309.html] > Drug metabolizing enzymes

[Comment]
- Anmlodipine is metabolized by CYP3A4.
- Therapeutic category: 2149
- ATC code: C09DB05
- Product: D10243<JP>

[Cross-references]
- PubChem: 163312274
